Molecular mechanism by which RV hypertrophy (RVH) develops in response to pressure overload
Right heart in pulmonary hypertension: from adaptation to failure. Xianfeng Ren, et al. Pulm Circ. 2019 Jul-Sep;9(3):2045894019845611. PMC6681271, Fig. 2

Molecular mechanism by which RV hypertrophy (RVH) develops in response to pressure overload. G-protein-coupled receptors (GPCRs) are activated during stress, leading to activation of Gα-dependent calmodulin kinase II (CaMKII) and the calcineurin/ nuclear factor of activated T-cells (NFAT) pathway. Mechanical stress also directly stimulates the membrane integrin-associated mitogen-activated protein kinase kinase (MEK) pathway. In addition, inflammatory factors activate respective receptors to induce nuclear factor kappa-light-chain-enhancer of activated B cell (NF-кB) and Janus kinase (JAK)–signal transducer and activator of transcription protein (STAT) signaling. Activation of these three pathways increases transcription factors, thus promoting the cell proliferation, protein synthesis, and growth that lead to hypertrophy. Ang II, angiotensin II; ERK1/2, extracellular-signal regulated kinase; ET-1, endothelin-1; FAK, focal adhesion kinase; HDAC, histone deacetylase; IKK, IкB kinase; IL-6, interleukin 6; IP3, inositol trisphosphate; JNK, c-Jun N-terminal kinase; mTOR, mammalian target of rapamycin; NIK, NF-кB inducing kinase; PLC, phospholipase C; SAIC, stretch-activated ion channels; SR, sarcoplasmic reticulum.
